EC 2.6.1.14: asparagine--oxo-acid transaminase

Reaction catalysed:
- a 2-oxocarboxylate + L-asparagine = 2-oxosuccinamate + an L-alpha-amino acid
Other names: asparagine--oxo-acid aminotransferase
Class: Transferases (EC 2.-.-.-) > Transferring nitrogenous groups (EC 2.6.-.-) > Transaminases (EC 2.6.1.-)
Rhea reactions: a 2-oxocarboxylate + L-asparagine = 2-oxosuccinamate + an L-alpha-amino acid (RHEA:19813); L-asparagine + 2-oxoglutarate = 2-oxosuccinamate + L-glutamate (RHEA:52528)
Cofactors recorded on its proteins: pyridoxal 5'-phosphate (1)

Swiss-Prot proteins (1 in 1 organisms):
- Streptococcus mutans serotype c (strain ATCC 700610 / UA159): aspB (Q8DTM1)
